MNXR97699: Dolichyl beta-D-glucosyl phosphate flippase (CHO)

Reaction: Dolichyl beta-D-glucosyl phosphate [side 1] = Dolichyl beta-D-glucosyl phosphate [side 2]
Mass and charge balanced. Transport between compartments.
Compounds:
- Dolichyl beta-D-glucosyl phosphate (MNXM1375; biggM:dolglcp)

The same reaction in each source database:
- BiGG DOLGLCP_ter (Dolichyl beta-D-glucosyl phosphate flippase (CHO)): Dolichyl beta-D-glucosyl phosphate [endoplasmic reticulum] = Dolichyl beta-D-glucosyl phosphate [cytosol]
